Equation: (1S,2R)-1-C-(indol-3-yl)glycerol 3-phosphate + L-serine = D-glyceraldehyde 3-phosphate + L-tryptophan + H2O
Left side:
- (1S,2R)-1-C-(indol-3-yl)glycerol 3-phosphate [(1S,2R)-1-C-(indol-3-yl)glycerol 3-phosphate(2−)]: CHEBI:58866; formula C11H12NO6P, charge -2; SMILES O=P([O-])([O-])OC[C@@H](O)[C@@H](O)c1c[nH]c2ccccc12
- L-serine [L-serine zwitterion]: CHEBI:33384; formula C3H7NO3, charge 0; SMILES [NH3+][C@@H](CO)C(=O)[O-]
Right side:
- D-glyceraldehyde 3-phosphate [D-glyceraldehyde 3-phosphate(2−)]: CHEBI:59776; formula C3H5O6P, charge -2; SMILES O=C[C@H](O)COP(=O)([O-])[O-]
- L-tryptophan [L-tryptophan zwitterion]: CHEBI:57912; formula C11H12N2O2, charge 0; SMILES [NH3+][C@@H](Cc1c[nH]c2ccccc12)C(=O)[O-]
- H2O [water]: CHEBI:15377; formula H2O, charge 0; SMILES O
Reaction SMILES (left to right): O=P([O-])([O-])OC[C@@H](O)[C@@H](O)C1=CNC2=C1C=CC=C2.[NH3+][C@@H](CO)C(=O)[O-]>>[H]C(=O)[C@H](O)COP(=O)([O-])[O-].[NH3+][C@@H](CC1=CNC2=C1C=CC=C2)C(=O)[O-].[H]O[H]
Status: approved, chemically balanced.

- Methanococcus aeolicus (strain ATCC BAA-1280 / DSM 17508 / OCM 812 / Nankai-3): trpB (A6UW25; by sequence model)
- Methanococcus maripaludis (strain C5 / ATCC BAA-1333): trpA (A4FXH7; by sequence model)
- Methanococcus maripaludis (strain C6 / ATCC BAA-1332): trpA (A9AAU6; by sequence model)
- Methanococcus maripaludis (strain C7 / ATCC BAA-1331): trpA (A6VFT8; by sequence model)
- Methanococcus maripaludis (strain DSM 14266 / JCM 13030 / NBRC 101832 / S2 / LL): trpA (Q6LYI9; by sequence model)
- Methanococcus vannielii (strain ATCC 35089 / DSM 1224 / JCM 13029 / OCM 148 / SB): trpA (A6UP14; by sequence model)
- Methanococcus voltae: trpA (P14637; by sequence model); trpB (P14638)
- Methanocorpusculum labreanum (strain ATCC 43576 / DSM 4855 / Z): trpB (A2STA4; by sequence model)
- Methanopyrus kandleri (strain AV19 / DSM 6324 / JCM 9639 / NBRC 100938): trpB (Q8TX91; by sequence model); trpA (Q8TYA2; by sequence model)
- Methanoregula boonei (strain DSM 21154 / JCM 14090 / 6A8): trpA (A7I4T3; by sequence model)
- Methanosarcina acetivorans (strain ATCC 35395 / DSM 2834 / JCM 12185 / C2A): trpB2 (Q8TL44); trpB1 (Q8TLP3); trpA (Q8TLP4; by sequence model)
- Methanosarcina barkeri (strain Fusaro / DSM 804): trpA (Q465F4; by sequence model)
- Methanosarcina mazei (strain ATCC BAA-159 / DSM 3647 / Goe1 / Go1 / JCM 11833 / OCM 88) (Methanosarcina frisia): trpB1 (Q8PT95); trpA (Q8PT96; by sequence model); trpB2 (Q8Q001)
- Methanothermobacter marburgensis (strain ATCC BAA-927 / DSM 2133 / JCM 14651 / NBRC 100331 / OCM 82 / Marburg) (Methanobacterium thermoautotrophicum): trpA (P26920; by sequence model); trpB2 (P26921)
- Methanothermobacter thermautotrophicus (strain ATCC 29096 / DSM 1053 / JCM 10044 / NBRC 100330 / Delta H) (Methanobacterium thermoautotrophicum): trpB2 (O27520); trpB1 (O27696); trpA (O27697; by sequence model)
- Methylibium petroleiphilum (strain ATCC BAA-1232 / LMG 22953 / PM1): trpA (A2SHS3; by sequence model); trpB (A2SHS4; by sequence model)
- Methylobacillus flagellatus (strain ATCC 51484 / DSM 6875 / VKM B-1610 / KT): trpB (Q1H0M1; by sequence model)
- Methylobacterium nodulans (strain LMG 21967 / CNCM I-2342 / ORS 2060): trpB (B8I9V8; by sequence model); trpA (B8IPW1; by sequence model)
- Methylobacterium radiotolerans (strain ATCC 27329 / DSM 1819 / JCM 2831 / NBRC 15690 / NCIMB 10815 / 0-1): trpB (B1LSI6; by sequence model); trpA (B1LSQ8; by sequence model)
- Methylobacterium sp. (strain 4-46): trpB (B0UIA8; by sequence model); trpA (B0UKV2; by sequence model)
- Methylococcus capsulatus (strain ATCC 33009 / NCIMB 11132 / Bath): trpB (Q604P3; by sequence model); trpA (Q604P4; by sequence model)
- Methylorubrum extorquens (strain CM4 / NCIMB 13688) (Methylobacterium extorquens): trpA (B7KSK7; by sequence model); trpB (B7L1H4; by sequence model)
- Methylorubrum extorquens (strain PA1) (Methylobacterium extorquens): trpA (A9VWE9; by sequence model)
- Methylorubrum populi (strain ATCC BAA-705 / NCIMB 13946 / BJ001) (Methylobacterium populi): trpB (B1ZG57; by sequence model); trpA (B1ZLY7; by sequence model)
- Microcystis aeruginosa (strain NIES-843 / IAM M-2473): trpA (B0JXU3; by sequence model)
- Mycobacterium avium (strain 104): trpA (A0QHG8; by sequence model)
- Mycobacterium bovis (strain ATCC BAA-935 / AF2122/97): trpA (P66981; by sequence model); trpB (P66985)
- Mycobacterium bovis (strain BCG / Pasteur 1173P2): trpA (A1KJ29; by sequence model)
- Mycobacterium bovis (strain BCG / Tokyo 172 / ATCC 35737 / TMC 1019): trpA (C1ANN5; by sequence model)
- Mycobacterium intracellulare: trpB (O68905); trpA (O68906; by sequence model)
- Mycobacterium leprae (strain Br4923): trpA (B8ZRC1; by sequence model)
- Mycobacterium leprae (strain TN): trpA (Q9CC53; by sequence model); trpB (Q9CC54)
- Mycobacterium marinum (strain ATCC BAA-535 / M): trpA (B2HQX9; by sequence model)
- Mycobacterium tuberculosis (strain ATCC 25177 / H37Ra): trpA (A5U2W9; by sequence model)
- Mycobacterium tuberculosis (strain ATCC 25618 / H37Rv): trpB (P9WFX9; by sequence model); trpA (P9WFY1; by sequence model)
- Mycobacterium tuberculosis (strain CDC 1551 / Oshkosh): trpB (P9WFX8); trpA (P9WFY0; by sequence model)
- Mycobacterium ulcerans (strain Agy99): trpA (A0PP30; by sequence model)
- Mycobacteroides abscessus (strain ATCC 19977 / DSM 44196 / CCUG 20993 / CIP 104536 / JCM 13569 / NCTC 13031 / TMC 1543 / L948) (Mycobacterium abscessus): trpA (B1MBV2; by sequence model)
- Mycolicibacterium paratuberculosis (strain ATCC BAA-968 / K-10) (Mycobacterium paratuberculosis): trpA (Q740P2; by sequence model)
- Natronomonas pharaonis (strain ATCC 35678 / DSM 2160 / CIP 103997 / JCM 8858 / NBRC 14720 / NCIMB 2260 / Gabara) (Halobacterium pharaonis): trpA (Q3IQC4; by sequence model)
- Neisseria gonorrhoeae: trpB (Q84GJ9; by sequence model)
- Neisseria gonorrhoeae (strain ATCC 700825 / FA 1090): trpB (Q5F9W3; by sequence model); trpA (Q5F9Y6; by sequence model)
- Neisseria gonorrhoeae (strain NCCP11945): trpB (B4RJV8; by sequence model)
- Neisseria meningitidis serogroup A / serotype 4A (strain DSM 15465 / Z2491): trpB (Q9JVC0; by sequence model); trpA (Q9JVE0; by sequence model)
- Neisseria meningitidis serogroup B (strain ATCC BAA-335 / MC58): trpB (Q9K0B5; by sequence model); trpA (Q9K0D4; by sequence model)
- Neisseria meningitidis serogroup C (strain 053442): trpB (A9M354; by sequence model)
- Neisseria meningitidis serogroup C / serotype 2a (strain ATCC 700532 / DSM 15464 / FAM18): trpB (A1KSW2; by sequence model)
- Neurospora crassa (strain ATCC 24698 / 74-OR23-1A / CBS 708.71 / DSM 1257 / FGSC 987): trp-3 (P13228)
- Nitratidesulfovibrio vulgaris (strain ATCC 29579 / DSM 644 / CCUG 34227 / NCIMB 8303 / VKM B-1760 / Hildenborough) (Desulfovibrio vulgaris): trpA (Q72EU7; by sequence model)
- Nitratidesulfovibrio vulgaris (strain DP4) (Desulfovibrio vulgaris): trpA (A1VGB6; by sequence model)
- Nitrobacter hamburgensis (strain DSM 10229 / NCIMB 13809 / X14): trpA (Q1QS34; by sequence model)
- Nitrobacter winogradskyi (strain ATCC 25391 / DSM 10237 / CIP 104748 / NCIMB 11846 / Nb-255): trpA (Q3SWL9; by sequence model)
- Nitrosococcus oceani (strain ATCC 19707 / BCRC 17464 / JCM 30415 / NCIMB 11848 / C-107): trpA (Q3JCB7; by sequence model)
- Nitrosomonas europaea (strain ATCC 19718 / CIP 103999 / KCTC 2705 / NBRC 14298): trpA (Q82WI1; by sequence model); trpB (Q82WI2; by sequence model)
- Nitrosomonas eutropha (strain DSM 101675 / C91 / Nm57): trpB (Q0AGX5; by sequence model)
- Nitrosospira multiformis (strain ATCC 25196 / NCIMB 11849 / C 71): trpB (Q2Y7R4; by sequence model); trpA (Q2Y7R5; by sequence model)
- Nocardia farcinica (strain IFM 10152): trpA (Q5YYN3; by sequence model)
- Nostoc sp. (strain PCC 7120 / SAG 25.82 / UTEX 2576): trpB2 (Q8YQM6); trpB1 (Q8YZP7)
- Novosphingobium aromaticivorans (strain ATCC 700278 / DSM 12444 / CCUG 56034 / CIP 105152 / NBRC 16084 / F199): trpB (Q2G8S7; by sequence model); trpA (Q2G8S8; by sequence model)
- Oceanobacillus iheyensis (strain DSM 14371 / CIP 107618 / JCM 11309 / KCTC 3954 / HTE831): trpB (Q8ESU4; by sequence model); trpA (Q8ESU5; by sequence model)
- Opitutus terrae (strain DSM 11246 / JCM 15787 / PB90-1): trpA (B1ZT49; by sequence model)
- Parabacteroides distasonis (strain ATCC 8503 / DSM 20701 / CIP 104284 / JCM 5825 / NCTC 11152): trpA (A6L9J8; by sequence model); trpB (A6L9K4; by sequence model)
- Paraburkholderia phymatum (strain DSM 17167 / CIP 108236 / LMG 21445 / STM815) (Burkholderia phymatum): trpA (B2JQF0; by sequence model)
- Paraburkholderia phytofirmans (strain DSM 17436 / LMG 22146 / PsJN) (Burkholderia phytofirmans): trpA (B2T9N0; by sequence model)
- Paracidovorax citrulli (strain AAC00-1) (Acidovorax citrulli): trpB (A1TLG8; by sequence model)
- Paracoccus denitrificans (strain Pd 1222): trpA (A1AYV3; by sequence model); trpB (A1B8L3; by sequence model)
- Paramagnetospirillum magneticum (strain ATCC 700264 / AMB-1) (Magnetospirillum magneticum): trpA (Q2W010; by sequence model)
- Parasynechococcus marenigrum (strain WH8102): trpB (Q7TTS6; by sequence model); trpA (Q7TTU8; by sequence model)
- Parvibaculum lavamentivorans (strain DS-1 / DSM 13023 / NCIMB 13966): trpB (A7HPD3; by sequence model)
- Pasteurella multocida (strain Pm70): trpB (P54203); trpA (P57854; by sequence model)
- Pectobacterium atrosepticum (strain SCRI 1043 / ATCC BAA-672) (Erwinia carotovora subsp. atroseptica): trpA (Q6D4T9; by sequence model); trpB (Q6D4U0; by sequence model)
- Pectobacterium carotovorum subsp. carotovorum (strain PC1): trpA (C6DGZ4; by sequence model); trpB (C6DGZ5; by sequence model)
- Pelagibacter ubique (strain HTCC1062): trpA (Q4FND0; by sequence model)
- Pelobacter propionicus (strain DSM 2379 / NBRC 103807 / OttBd1): trpA (A1AN65; by sequence model)
- Pelodictyon phaeoclathratiforme (strain DSM 5477 / BU-1): trpA (B4SEN7; by sequence model)
- Petrotoga mobilis (strain DSM 10674 / SJ95): trpA (A9BHQ2; by sequence model)
- Phenylobacterium zucineum (strain HLK1): trpB (B4RCL0; by sequence model); trpA (B4RCL1; by sequence model)
- Phocaeicola vulgatus (strain ATCC 8482 / DSM 1447 / JCM 5826 / CCUG 4940 / NBRC 14291 / NCTC 11154) (Bacteroides vulgatus): trpB (A6L7M5; by sequence model); trpA (A6L7N1; by sequence model)
- Photobacterium profundum (strain SS9): trpA (Q6LPA3; by sequence model); trpB (Q6LPA4; by sequence model)
- Photorhabdus laumondii subsp. laumondii (strain DSM 15139 / CIP 105565 / TT01) (Photorhabdus luminescens subsp. laumondii): trpA (Q7N485; by sequence model); trpB (Q7N486; by sequence model)
- Picosynechococcus sp. (strain ATCC 27264 / PCC 7002 / PR-6) (Agmenellum quadruplicatum): trpA (Q8KX32; by sequence model)
- Picrophilus torridus (strain ATCC 700027 / DSM 9790 / JCM 10055 / NBRC 100828 / KAW 2/3): trpB (Q6L271; by sequence model)
- Polaromonas naphthalenivorans (strain CJ2): trpB (A1VRR7; by sequence model); trpA (A1VRR8; by sequence model)
- Polaromonas sp. (strain JS666 / ATCC BAA-500): trpA (Q126M0; by sequence model); trpB (Q126M1; by sequence model)
- Polynucleobacter asymbioticus (strain DSM 18221 / CIP 109841 / QLW-P1DMWA-1) (Polynucleobacter necessarius subsp. asymbioticus): trpA (A4SWX7; by sequence model)
- Polynucleobacter necessarius subsp. necessarius (strain STIR1): trpA (B1XV46; by sequence model)
- Porphyra purpurea (Red seaweed) (Ulva purpurea): trpA (P51382; by sequence model)
- Prochlorococcus marinus (strain AS9601): trpB (A2BNV9; by sequence model)
- Prochlorococcus marinus (strain MIT 9211): trpB (A9BD24; by sequence model)
- Prochlorococcus marinus (strain MIT 9215): trpB (A8G2H0; by sequence model)
- Prochlorococcus marinus (strain MIT 9301): trpB (A3PAN2; by sequence model)
- Prochlorococcus marinus (strain MIT 9312): trpB (Q31D17; by sequence model)
- Prochlorococcus marinus (strain MIT 9313): trpB (Q7TUL2; by sequence model); trpA (Q7TV26; by sequence model)
- Prochlorococcus marinus (strain MIT 9515): trpB (A2BUE1; by sequence model)
- Prochlorococcus marinus (strain NATL1A): trpB (A2BZZ2; by sequence model); trpA (A2C129; by sequence model)
- Prochlorococcus marinus (strain NATL2A): trpB (Q46HK9; by sequence model); trpA (Q46LX8; by sequence model)
- Prochlorococcus marinus (strain SARG / CCMP1375 / SS120): trpA (Q7VD15; by sequence model); trpB (Q7VE26; by sequence model)
- Prochlorococcus marinus subsp. pastoris (strain CCMP1986 / NIES-2087 / MED4): trpA (Q7TUC8; by sequence model); trpB (Q7TUH0; by sequence model)
- Prosthecochloris aestuarii (strain DSM 271 / SK 413): trpA (B4S6H5; by sequence model)
- Proteus mirabilis (strain HI4320): trpB (B4EWH7; by sequence model); trpA (B4EWH8; by sequence model)
- Pseudoalteromonas atlantica (strain T6c / ATCC BAA-1087): trpB (Q15RZ5; by sequence model)
- Pseudomonas aeruginosa (strain ATCC 15692 / DSM 22644 / CIP 104116 / JCM 14847 / LMG 12228 / 1C / PRS 101 / PAO1): trpA (P07344; by sequence model); trpB (P07345)
- Pseudomonas aeruginosa (strain LESB58): trpA (B7V0S0; by sequence model)
- Pseudomonas aeruginosa (strain UCBPP-PA14): trpA (Q02V45; by sequence model)
- Pseudomonas entomophila (strain DSM 28517 / CCUG 61470 / CECT 7985 / L48): trpB (Q1IH20; by sequence model); trpA (Q1IH21; by sequence model)
- Pseudomonas fluorescens (strain ATCC BAA-477 / NRRL B-23932 / Pf-5): trpB (Q4KKP4; by sequence model); trpA (Q4KKP5; by sequence model)
- Pseudomonas fluorescens (strain Pf0-1): trpA (Q3KK58; by sequence model); trpB (Q3KK59; by sequence model)
- Pseudomonas fluorescens (strain SBW25): trpA (C3K568; by sequence model)
- Pseudomonas paraeruginosa (strain DSM 24068 / PA7) (Pseudomonas aeruginosa (strain PA7)): trpA (A6UX98; by sequence model)
- Pseudomonas putida (Arthrobacter siderocapsulatus): trpB (P11080); trpA (P11081; by sequence model)
- Pseudomonas putida (strain ATCC 47054 / DSM 6125 / CFBP 8728 / NCIMB 11950 / KT2440): trpB (Q88RP6; by sequence model); trpA (Q88RP7; by sequence model)
- Pseudomonas putida (strain ATCC 700007 / DSM 6899 / JCM 31910 / BCRC 17059 / LMG 24140 / F1): trpA (A5VWL2; by sequence model); trpB (A5VWL3; by sequence model)
- Pseudomonas putida (strain GB-1): trpA (B0KFW2; by sequence model); trpB (B0KFW3; by sequence model)
- Pseudomonas putida (strain W619): trpA (B1J4B0; by sequence model); trpB (B1J4B1; by sequence model)
- Pseudomonas savastanoi pv. phaseolicola (Pseudomonas syringae pv. phaseolicola): trpB (Q849P2; by sequence model)
- Pseudomonas savastanoi pv. phaseolicola (strain 1448A / Race 6) (Pseudomonas syringae pv. phaseolicola (strain 1448A / Race 6)): trpB (Q48QG6; by sequence model); trpA (Q48QG7; by sequence model)
- Pseudomonas syringae pv. syringae: trpA (P34816; by sequence model); trpB (P34817)
- Pseudomonas syringae pv. syringae (strain B728a): trpB (Q500R4; by sequence model); trpA (Q500R5; by sequence model)
- Pseudomonas syringae pv. tomato (strain ATCC BAA-871 / DC3000): trpA (Q88B60; by sequence model); trpB (Q88B61; by sequence model)
- Pseudothermotoga lettingae (strain ATCC BAA-301 / DSM 14385 / NBRC 107922 / TMO) (Thermotoga lettingae): trpB (A8F8F7; by sequence model)
- Psychrobacter arcticus (strain DSM 17307 / VKM B-2377 / 273-4): trpA (Q4FUL2; by sequence model)
- Psychrobacter cryohalolentis (strain ATCC BAA-1226 / DSM 17306 / VKM B-2378 / K5): trpA (Q1QDK2; by sequence model)
- Psychrobacter sp. (strain PRwf-1): trpA (A5WDG7; by sequence model)
- Psychromonas ingrahamii (strain DSM 17664 / CCUG 51855 / 37): trpB (A1STT0; by sequence model)
- Pyrobaculum aerophilum (strain ATCC 51768 / DSM 7523 / JCM 9630 / CIP 104966 / NBRC 100827 / IM2): trpB (Q8ZV44; by sequence model)
- Pyrobaculum arsenaticum (strain DSM 13514 / JCM 11321 / PZ6): trpB (A4WKQ9; by sequence model)
- Pyrobaculum islandicum (strain DSM 4184 / JCM 9189 / GEO3): trpB (A1RVT1; by sequence model)
- Pyrococcus abyssi (strain GE5 / Orsay): trpB2 (Q9V150); trpB1 (Q9V1G8); trpA (Q9V1G9; by sequence model)
- Pyrococcus furiosus (strain ATCC 43587 / DSM 3638 / JCM 8422 / Vc1): trpB1 (Q8U093); trpA (Q8U094; by sequence model); trpB2 (Q8U0J5)
- Pyrococcus horikoshii (strain ATCC 700860 / DSM 12428 / JCM 9974 / NBRC 100139 / OT-3): trpB (O59265)
- Pyropia yezoensis (Susabi-nori) (Porphyra yezoensis): trpA (Q1XDA5; by sequence model)
- Ralstonia nicotianae (strain ATCC BAA-1114 / GMI1000) (Ralstonia solanacearum): trpB (Q8XXY0; by sequence model); trpA (Q8XXY2; by sequence model)
- Ralstonia pickettii (strain 12J): trpA (B2U6Y7; by sequence model)
- Rhizobium etli (strain ATCC 51251 / DSM 11541 / JCM 21823 / NBRC 15573 / CFN 42): trpA (Q2KE81; by sequence model); trpB (Q2KE82; by sequence model)
- Rhizobium etli (strain CIAT 652): trpB (B3PVV2; by sequence model); trpA (B3PVV3; by sequence model)
- Rhizobium johnstonii (strain DSM 114642 / LMG 32736 / 3841) (Rhizobium leguminosarum bv. viciae): trpA (Q1MND5; by sequence model); trpB (Q1MND6; by sequence model)
- Rhizobium leguminosarum bv. trifolii (strain WSM2304): trpB (B5ZV70; by sequence model); trpA (B5ZV71; by sequence model)
- Rhizobium meliloti (strain 1021) (Ensifer meliloti) (Sinorhizobium meliloti): trpA (Q92TC8; by sequence model); trpB (Q92TC9; by sequence model)
- Rhizobium rhizogenes (strain K84 / ATCC BAA-868) (Agrobacterium radiobacter): trpB (B9JG43; by sequence model); trpA (B9JG44; by sequence model)
- Rhizorhabdus wittichii (strain DSM 6014 / CCUG 31198 / JCM 15750 / NBRC 105917 / EY 4224 / RW1) (Sphingomonas wittichii): trpA (A5V9W7; by sequence model)
- Rhodopirellula baltica (strain DSM 10527 / NCIMB 13988 / SH1): trpB (Q7UKG9; by sequence model); trpA (Q7URN0; by sequence model)
- Rhodopseudomonas palustris (strain ATCC BAA-98 / CGA009): trpA (Q6NDN5; by sequence model); trpB (Q6NDN6; by sequence model)
- Rhodopseudomonas palustris (strain BisA53): trpA (Q07UH0; by sequence model); trpB (Q07UH1; by sequence model)
- Rhodopseudomonas palustris (strain BisB18): trpB (Q21CB9; by sequence model)
- Rhodopseudomonas palustris (strain BisB5): trpA (Q13EQ1; by sequence model); trpB (Q13EQ2; by sequence model)
- Rhodopseudomonas palustris (strain HaA2): trpB (Q2J2G4; by sequence model); trpA (Q2J2G5; by sequence model)
- Rhodopseudomonas palustris (strain TIE-1): trpB (B3Q605; by sequence model); trpA (B3Q606; by sequence model)
- Rippkaea orientalis (strain PCC 8801 / RF-1) (Cyanothece sp. (strain PCC 8801)): trpA (B7JUK2; by sequence model)
- Roseiflexus castenholzii (strain DSM 13941 / HLO8): trpA (A7NKL7; by sequence model)
- Roseiflexus sp. (strain RS-1): trpA (A5UXG2; by sequence model)
- Roseobacter denitrificans (strain ATCC 33942 / OCh 114) (Erythrobacter sp. (strain OCh 114)) (Roseobacter denitrificans): trpB (Q161H9; by sequence model); trpA (Q161I8; by sequence model)
- Ruegeria pomeroyi (strain ATCC 700808 / DSM 15171 / DSS-3) (Silicibacter pomeroyi): trpA (Q5LV87; by sequence model); trpB (Q5LV94; by sequence model)
- Ruegeria sp. (strain TM1040) (Silicibacter sp.): trpB (Q1GK77; by sequence model)
- Ruthia magnifica subsp. Calyptogena magnifica: trpA (A1AXS3; by sequence model); trpB (A1AXS9; by sequence model)
- Saccharolobus solfataricus (strain ATCC 35092 / DSM 1617 / JCM 11322 / P2) (Sulfolobus solfataricus): trpA (P50382; by sequence model); trpB1 (P50383); trpB2 (Q97TX6)
- Saccharomyces cerevisiae (strain ATCC 204508 / S288c) (Baker's yeast): TRP5 (P00931)
- Salinibacter ruber (strain DSM 13855 / M31): trpA (Q2S1Z2; by sequence model)
- Salinispora arenicola (strain CNS-205): trpA (A8LX37; by sequence model)
- Salinispora tropica (strain ATCC BAA-916 / DSM 44818 / JCM 13857 / NBRC 105044 / CNB-440): trpA (A4X9N0; by sequence model)
- Salmonella agona (strain SL483): trpA (B5F4M3; by sequence model); trpB (B5F4M4; by sequence model)
- Salmonella arizonae (strain ATCC BAA-731 / CDC346-86 / RSK2980): trpA (A9MPY6; by sequence model); trpB (A9MPY7; by sequence model)
- Salmonella choleraesuis (strain SC-B67): trpA (Q57NT2; by sequence model); trpB (Q57NT3; by sequence model)
- Salmonella dublin (strain CT_02021853): trpA (B5FU65; by sequence model); trpB (B5FU66; by sequence model)
- Salmonella enteritidis PT4 (strain P125109): trpA (B5R3P3; by sequence model); trpB (B5R3P4; by sequence model)
- Salmonella gallinarum (strain 287/91 / NCTC 13346): trpA (B5R6M4; by sequence model); trpB (B5R6M5; by sequence model)
- Salmonella heidelberg (strain SL476): trpB (B4TJK8; by sequence model); trpA (B4TJK9; by sequence model)
- Salmonella newport (strain SL254): trpB (B4T6X1; by sequence model); trpA (B4T6X2; by sequence model)
- Salmonella paratyphi A (strain AKU_12601): trpA (B5BIC0; by sequence model); trpB (B5BIC1; by sequence model)
- Salmonella paratyphi A (strain ATCC 9150 / SARB42): trpB (Q5PD17; by sequence model); trpA (Q5PNM0; by sequence model)
- Salmonella paratyphi B (strain ATCC BAA-1250 / SPB7): trpA (A9MWR3; by sequence model); trpB (A9MWR4; by sequence model)
- Salmonella paratyphi C (strain RKS4594): trpA (C0Q3N3; by sequence model); trpB (C0Q3N4; by sequence model)
- Salmonella schwarzengrund (strain CVM19633): trpB (B4TX38; by sequence model); trpA (B4TX39; by sequence model)
- Salmonella typhi: trpB (P0A2K2); trpA (Q8Z7E0; by sequence model)
- Salmonella typhimurium (strain LT2 / SGSC1412 / ATCC 700720): trpA (P00929; by sequence model); trpB (P0A2K1)
- Schizosaccharomyces pombe (strain 972 / ATCC 24843) (Fission yeast): trp2 (O13831)
- Serratia proteamaculans (strain 568): trpB (A8GF82; by sequence model); trpA (A8GF83; by sequence model)
- Shewanella amazonensis (strain ATCC BAA-1098 / SB2B): trpB (A1S7I2; by sequence model); trpA (A1S7I3; by sequence model)
- Shewanella baltica (strain OS155 / ATCC BAA-1091): trpB (A3D630; by sequence model); trpA (A3D631; by sequence model)
- Shewanella baltica (strain OS185): trpB (A6WPX1; by sequence model); trpA (A6WPX2; by sequence model)
- Shewanella baltica (strain OS195): trpB (A9KTR7; by sequence model); trpA (A9KTR8; by sequence model)
- Shewanella denitrificans (strain OS217 / ATCC BAA-1090 / DSM 15013): trpB (Q12LE2; by sequence model)
- Shewanella frigidimarina (strain NCIMB 400): trpB (Q084N8; by sequence model)
- Shewanella halifaxensis (strain HAW-EB4): trpB (B0TP63; by sequence model)
- Shewanella loihica (strain ATCC BAA-1088 / PV-4): trpB (A3QF73; by sequence model)
- Shewanella oneidensis (strain ATCC 700550 / JCM 31522 / CIP 106686 / LMG 19005 / NCIMB 14063 / MR-1): trpA (Q8ECU9; by sequence model); trpB (Q8ECV0; by sequence model)
- Shewanella pealeana (strain ATCC 700345 / ANG-SQ1): trpB (A8H2X4; by sequence model)
- Shewanella piezotolerans (strain WP3 / JCM 13877): trpB (B8CLM6; by sequence model)
- Shewanella putrefaciens (strain CN-32 / ATCC BAA-453): trpB (A4Y845; by sequence model)
- Shewanella sp. (strain ANA-3): trpB (A0KVD1; by sequence model)
- Shewanella sp. (strain MR-4): trpB (Q0HK81; by sequence model)
- Shewanella sp. (strain MR-7): trpB (Q0HWI3; by sequence model)
- Shewanella sp. (strain W3-18-1): trpB (A1RIE3; by sequence model)
- Shewanella woodyi (strain ATCC 51908 / MS32): trpB (B1KK02; by sequence model)
- Shigella boydii serotype 18 (strain CDC 3083-94 / BS512): trpA (B2U0F1; by sequence model); trpB (B2U0F2; by sequence model)
- Shigella boydii serotype 4 (strain Sb227): trpA (Q31ZV3; by sequence model); trpB (Q31ZV4; by sequence model)
- Shigella dysenteriae serotype 1 (strain Sd197): trpB (Q32GS9; by sequence model); trpA (Q32GT0; by sequence model)
- Shigella flexneri: trpA (P0A878; by sequence model); trpB (P0A880)
- Shigella flexneri serotype 5b (strain 8401): trpB (Q0T5D5; by sequence model); trpA (Q0T5D6; by sequence model)
- Shigella sonnei (strain Ss046): trpA (Q3Z108; by sequence model); trpB (Q3Z109; by sequence model)
- Shouchella clausii (strain KSM-K16) (Alkalihalobacillus clausii): trpA (Q5WGS0; by sequence model); trpB (Q5WGS1; by sequence model)
- Sinorhizobium fredii (strain NBRC 101917 / NGR234): trpB (C3MB99; by sequence model); trpA (C3MBA0; by sequence model)
- Sinorhizobium medicae (strain WSM419) (Ensifer medicae): trpB (A6UEI1; by sequence model); trpA (A6UEI2; by sequence model)
- Sodalis glossinidius (strain morsitans): trpB (Q2NT52; by sequence model); trpA (Q2NT53; by sequence model)
- Solibacter usitatus (strain Ellin6076): trpA (Q01NI9; by sequence model)
- Solidesulfovibrio magneticus (strain ATCC 700980 / DSM 13731 / RS-1) (Desulfovibrio magneticus): trpA (C4XI54; by sequence model)
- Staphylococcus aureus (strain COL): trpA (Q5HG46; by sequence model); trpB (Q5HG47; by sequence model)
- Staphylococcus aureus (strain JH1): trpB (A6U1J4; by sequence model); trpA (A6U1J5; by sequence model)
- Staphylococcus aureus (strain JH9): trpB (A5ISQ4; by sequence model); trpA (A5ISQ5; by sequence model)
- Staphylococcus aureus (strain MRSA252): trpA (Q6GH32; by sequence model); trpB (Q6GH33; by sequence model)
- Staphylococcus aureus (strain MSSA476): trpA (Q6G9I6; by sequence model); trpB (Q6G9I7; by sequence model)
- Staphylococcus aureus (strain MW2): trpA (Q8NWU1; by sequence model); trpB (Q8NWU2; by sequence model)
- Staphylococcus aureus (strain Mu3 / ATCC 700698): trpB (A7X238; by sequence model); trpA (A7X240; by sequence model)
- Staphylococcus aureus (strain Mu50 / ATCC 700699): trpA (P66982; by sequence model); trpB (P66986; by sequence model)
- Staphylococcus aureus (strain N315): trpA (P66983; by sequence model); trpB (P66987; by sequence model)
- Staphylococcus aureus (strain NCTC 8325 / PS 47): trpA (Q2FYR3; by sequence model); trpB (Q2FYR4; by sequence model)
- Staphylococcus aureus (strain Newman): trpB (A6QGS4; by sequence model); trpA (A6QGS5; by sequence model)
- Staphylococcus aureus (strain USA300 / TCH1516): trpB (A8Z244; by sequence model); trpA (A8Z245; by sequence model)
- Staphylococcus aureus (strain USA300): trpA (Q2FH63; by sequence model); trpB (Q2FH64; by sequence model)
- Staphylococcus aureus (strain bovine RF122 / ET3-1): trpB (Q2YXX2; by sequence model); trpA (Q2YXZ6; by sequence model)
- Staphylococcus carnosus (strain TM300): trpA (B9DP27; by sequence model)
- Staphylococcus epidermidis (strain ATCC 12228 / FDA PCI 1200): trpA (Q8CPB0; by sequence model); trpB (Q8CPB1; by sequence model)
- Staphylococcus epidermidis (strain ATCC 35984 / DSM 28319 / BCRC 17069 / CCUG 31568 / BM 3577 / RP62A): trpA (Q5HPG9; by sequence model); trpB (Q5HPH0; by sequence model)
- Staphylococcus haemolyticus (strain JCSC1435): trpA (Q4L680; by sequence model)
- Staphylococcus saprophyticus subsp. saprophyticus (strain ATCC 15305 / DSM 20229 / NCIMB 8711 / NCTC 7292 / S-41): trpB (Q49XH8; by sequence model); trpA (Q49XH9; by sequence model)
- Stenotrophomonas maltophilia (strain K279a): trpB (B2FNZ1; by sequence model)
- Stenotrophomonas maltophilia (strain R551-3): trpB (B4SQU8; by sequence model)
- Streptococcus gordonii (strain Challis / ATCC 35105 / BCRC 15272 / CH1 / DL1 / V288): trpA (A8AW06; by sequence model)
- Streptococcus mutans serotype c (strain ATCC 700610 / UA159): trpA (Q8DVF2; by sequence model); trpB (Q8DVF3; by sequence model)
- Streptococcus pneumoniae (strain 70585): trpA (C1C965; by sequence model); trpB (C1C966; by sequence model)
- Streptococcus pneumoniae (strain ATCC 700669 / Spain 23F-1): trpA (B8ZN58; by sequence model); trpB (B8ZN59; by sequence model)
- Streptococcus pneumoniae (strain ATCC BAA-255 / R6): trpB (Q8DNM8; by sequence model); trpA (Q8DNM9; by sequence model)
- Streptococcus pneumoniae (strain CGSP14): trpB (B2ISS1; by sequence model)
- Streptococcus pneumoniae (strain Hungary19A-6): trpA (B1I7S6; by sequence model); trpB (B1I7S7; by sequence model)
- Streptococcus pneumoniae (strain JJA): trpA (C1CG41; by sequence model); trpB (C1CG42; by sequence model)
- Streptococcus pneumoniae (strain P1031): trpA (C1CMD2; by sequence model); trpB (C1CMD3; by sequence model)
- Streptococcus pneumoniae (strain Taiwan19F-14): trpA (C1CT50; by sequence model); trpB (C1CT51; by sequence model)
- Streptococcus pneumoniae serotype 19F (strain G54): trpA (B5E7M2; by sequence model); trpB (B5E7M3; by sequence model)
- Streptococcus pneumoniae serotype 2 (strain D39 / NCTC 7466): trpB (Q04IY9; by sequence model); trpA (Q04IZ0; by sequence model)
- Streptococcus pneumoniae serotype 4 (strain ATCC BAA-334 / TIGR4): trpB (Q97P32; by sequence model); trpA (Q97P33; by sequence model)
- Streptococcus sanguinis (strain SK36): trpA (A3CLM2; by sequence model)
- Streptococcus thermophilus (strain ATCC BAA-250 / LMG 18311): trpB (Q5M350; by sequence model); trpA (Q5M351; by sequence model)
- Streptococcus thermophilus (strain ATCC BAA-491 / LMD-9): trpB (Q03JC1; by sequence model); trpA (Q03JC2; by sequence model)
- Streptococcus thermophilus (strain CNRZ 1066): trpB (Q5LYI7; by sequence model); trpA (Q5LYI8; by sequence model)
- Streptomyces avermitilis (strain ATCC 31267 / DSM 46492 / JCM 5070 / NBRC 14893 / NCIMB 12804 / NRRL 8165 / MA-4680): trpA (Q82A81; by sequence model); trpB (Q82A82; by sequence model)
- Streptomyces coelicolor (strain ATCC BAA-471 / A3(2) / M145): trpB (O05625); trpA (O68816; by sequence model)
- Streptomyces griseus subsp. griseus (strain JCM 4626 / CBS 651.72 / NBRC 13350 / KCC S-0626 / ISP 5235): trpB (B1W0P0; by sequence model)
- Stutzerimonas stutzeri (strain A1501) (Pseudomonas stutzeri): trpA (A4VNJ1; by sequence model)
- Sulfolobus acidocaldarius (strain ATCC 33909 / DSM 639 / JCM 8929 / NBRC 15157 / NCIMB 11770): trpA (Q4J8X8; by sequence model)
- Sulfurihydrogenibium sp. (strain YO3AOP1): trpB (B2V8W5; by sequence model)
- Sulfurisphaera tokodaii (strain DSM 16993 / JCM 10545 / NBRC 100140 / 7) (Sulfolobus tokodaii): trpB2 (Q970N1); trpB1 (Q971Z5); trpA (Q971Z6; by sequence model)
- Symbiobacterium thermophilum (strain DSM 24528 / JCM 14929 / IAM 14863 / T): trpA (Q67PJ3; by sequence model)
- Synechococcus elongatus (strain ATCC 33912 / PCC 7942 / FACHB-805) (Anacystis nidulans R2): trpA (Q31R76; by sequence model)
- Synechococcus sp. (strain ATCC 27144 / PCC 6301 / SAUG 1402/1) (Anacystis nidulans): trpA (Q5N324; by sequence model)
- Synechococcus sp. (strain CC9311): trpB (Q0I6V1; by sequence model)
- Synechococcus sp. (strain CC9605): trpB (Q3AGY2; by sequence model)
- Synechococcus sp. (strain CC9902): trpB (Q3AW11; by sequence model); trpA (Q3AYG5; by sequence model)
- Synechococcus sp. (strain JA-2-3B'a(2-13)) (Cyanobacteria bacterium Yellowstone B-Prime): trpB (Q2JLD7; by sequence model)
- Synechococcus sp. (strain WH7803): trpB (A5GP60; by sequence model)
- Synechocystis sp. (strain ATCC 27184 / PCC 6803 / Kazusa): trpA (P77960; by sequence model); trpB (Q59992)
- Syntrophobacter fumaroxidans (strain DSM 10017 / MPOB): trpA (A0LJ55; by sequence model)
- Syntrophomonas wolfei subsp. wolfei (strain DSM 2245B / Goettingen): trpA (Q0B002; by sequence model)
- Syntrophotalea carbinolica (strain DSM 2380 / NBRC 103641 / GraBd1) (Pelobacter carbinolicus): trpA (Q3A2C7; by sequence model)
- Syntrophus aciditrophicus (strain SB): trpA (Q2LUE0; by sequence model)
- Thermoanaerobacter pseudethanolicus (strain ATCC 33223 / 39E) (Clostridium thermohydrosulfuricum): trpB (B0K8T6; by sequence model); trpA (B0K8T7; by sequence model)
- Thermoanaerobacter sp. (strain X514): trpA (B0K2T8; by sequence model); trpB (B0K2T9; by sequence model)
- Thermobifida fusca (strain YX): trpA (Q47QR3; by sequence model)
- Thermococcus gammatolerans (strain DSM 15229 / JCM 11827 / EJ3): trpB (C5A1P4; by sequence model)
- Thermococcus kodakarensis (strain ATCC BAA-918 / JCM 12380 / KOD1) (Pyrococcus kodakaraensis (strain KOD1)): trpB2 (Q5JDJ1; by sequence model); trpA (Q9YGA9; by sequence model); trpB1 (Q9YGB0; by sequence model)
- Thermococcus onnurineus (strain NA1): trpB (B6YSU5; by sequence model)
- Thermoplasma acidophilum (strain ATCC 25905 / DSM 1728 / JCM 9062 / NBRC 15155 / AMRC-C165): trpB (Q9HKD2)
- Thermoplasma volcanium (strain ATCC 51530 / DSM 4299 / JCM 9571 / NBRC 15438 / GSS1): trpB (Q97A51)
- Thermosipho africanus (strain TCF52B): trpB (B7IHA8; by sequence model)
- Thermosynechococcus vestitus (strain NIES-2133 / IAM M-273 / BP-1): trpB (Q8DG49; by sequence model); trpA (Q8DLN9; by sequence model)
- Thermotoga maritima (strain ATCC 43589 / DSM 3109 / JCM 10099 / NBRC 100826 / MSB8): trpA (P50908; by sequence model); trpB1 (P50909); trpB2 (Q9WZ09)
- Thermotoga neapolitana (strain ATCC 49049 / DSM 4359 / NBRC 107923 / NS-E): trpA (B9K6Z6; by sequence model)
- Thermotoga petrophila (strain ATCC BAA-488 / DSM 13995 / JCM 10881 / RKU-1): trpA (A5IKT4; by sequence model)
- Thermotoga sp. (strain RQ2): trpA (B1LA15; by sequence model)
- Thermus thermophilus (strain ATCC 27634 / DSM 579 / HB8): trpB (Q5SJB9; by sequence model); trpA (Q5SJC0; by sequence model)
- Thermus thermophilus (strain ATCC BAA-163 / DSM 7039 / HB27): trpA (P16608; by sequence model); trpB (P16609)
- Thioalkalivibrio sulfidiphilus (strain HL-EbGR7): trpA (B8GQE5; by sequence model)
- Thiobacillus denitrificans (strain ATCC 25259 / T1): trpB (Q3SHL9; by sequence model); trpA (Q3SHM0; by sequence model)
- Tolumonas auensis (strain DSM 9187 / NBRC 110442 / TA 4): trpA (C4LC88; by sequence model); trpB (C4LC89; by sequence model)
- Trichodesmium erythraeum (strain IMS101): trpA (Q10W95; by sequence model); trpB (Q118P8; by sequence model)
- Trichormus variabilis (strain ATCC 29413 / PCC 7937) (Anabaena variabilis): trpA (Q3MBD2; by sequence model); trpB (Q3MBV3; by sequence model)
- Verminephrobacter eiseniae (strain EF01-2): trpA (A1WSF0; by sequence model); trpB (A1WSF1; by sequence model)
- Vesicomyosocius okutanii subsp. Calyptogena okutanii (strain HA): trpB (A5CVH4; by sequence model); trpA (A5CVK4; by sequence model)
- Vibrio atlanticus (strain LGP32) (Vibrio splendidus (strain Mel32)): trpB (B7VGU7; by sequence model); trpA (B7VGU8; by sequence model)
- Vibrio campbellii (strain ATCC BAA-1116): trpB (A7MRY0; by sequence model)
- Vibrio cholerae serotype O1 (strain ATCC 39315 / El Tor Inaba N16961): trpB (Q9KST6; by sequence model); trpA (Q9KST7; by sequence model)
- Vibrio cholerae serotype O1 (strain ATCC 39541 / Classical Ogawa 395 / O395): trpA (A5F207; by sequence model); trpB (A5F208; by sequence model)
- Vibrio cholerae serotype O1 (strain M66-2): trpA (C3LLL5; by sequence model); trpB (C3LLL6; by sequence model)
- Vibrio metschnikovii: trpA (Q9RCE7; by sequence model); trpB (Q9RCE8; by sequence model)
- Vibrio parahaemolyticus serotype O3:K6 (strain RIMD 2210633): trpA (P22095; by sequence model); trpB1 (P22097); trpB2 (Q87IM1)
- Vibrio vulnificus (strain CMCP6): trpA (Q8D8B1; by sequence model); trpB (Q8D8B2; by sequence model)
- Vibrio vulnificus (strain YJ016): trpB (Q7MM56; by sequence model); trpA (Q7MM57; by sequence model)
- Wolinella succinogenes (strain ATCC 29543 / DSM 1740 / CCUG 13145 / JCM 31913 / LMG 7466 / NCTC 11488 / FDC 602W) (Vibrio succinogenes): trpA (Q7M877; by sequence model); trpB2 (Q7M8W7); trpB1 (Q7M9S1)
- Xanthomonas campestris pv. campestris (strain 8004): trpA (Q4UWD0; by sequence model); trpB (Q4UWD2; by sequence model)
- Xanthomonas campestris pv. campestris (strain ATCC 33913 / DSM 3586 / NCPPB 528 / LMG 568 / P 25): trpB (Q8P7R8; by sequence model); trpA (Q8P7S0; by sequence model)
- Xanthomonas campestris pv. campestris (strain B100): trpB (B0RR84; by sequence model); trpA (B0RR86; by sequence model)
- Xanthomonas citri pv. citri (strain 306): trpB (Q8PJ28; by sequence model); trpA (Q8PJ29; by sequence model)
- Xanthomonas euvesicatoria pv. vesicatoria (strain 85-10) (Xanthomonas campestris pv. vesicatoria): trpB (Q3BRL3; by sequence model); trpA (Q3BRL7; by sequence model)
- Xanthomonas oryzae pv. oryzae (strain KACC10331 / KXO85): trpA (Q5GXR6; by sequence model)
- Xanthomonas oryzae pv. oryzae (strain MAFF 311018): trpB (Q2P0U2; by sequence model); trpA (Q2P0U3; by sequence model)
- Xanthomonas oryzae pv. oryzae (strain PXO99A): trpA (B2SVN5; by sequence model); trpB (B2SVN7; by sequence model)
- Xylella fastidiosa (strain 9a5c): trpA (Q9PDK3; by sequence model); trpB (Q9PDK4)
- Xylella fastidiosa (strain M12): trpB (B0U6K6; by sequence model); trpA (B0U6K7; by sequence model)
- Xylella fastidiosa (strain M23): trpB (B2I9J2; by sequence model); trpA (B2I9J3; by sequence model)
- Xylella fastidiosa (strain Temecula1 / ATCC 700964): trpA (Q87DR8; by sequence model); trpB (Q87DR9; by sequence model)
- Yersinia enterocolitica serotype O:8 / biotype 1B (strain NCTC 13174 / 8081): trpB (A1JPX6; by sequence model); trpA (A1JPY2; by sequence model)
- Yersinia pestis: trpB (Q8ZEG9; by sequence model); trpA (Q8ZEH0; by sequence model)
- Yersinia pestis (strain Pestoides F): trpB (A4TJ67; by sequence model); trpA (A4TJ68; by sequence model)
- Yersinia pestis bv. Antiqua (strain Angola): trpA (A9R995; by sequence model)
- Yersinia pestis bv. Antiqua (strain Antiqua): trpB (Q1C7P2; by sequence model); trpA (Q1C7P3; by sequence model)
- Yersinia pestis bv. Antiqua (strain Nepal516): trpB (Q1CJ28; by sequence model); trpA (Q1CJ29; by sequence model)
- Yersinia pseudotuberculosis serotype I (strain IP32953): trpB (Q66AK4; by sequence model); trpA (Q66AK5; by sequence model)
- Yersinia pseudotuberculosis serotype IB (strain PB1/+): trpA (B2K3W1; by sequence model); trpB (B2K3W2; by sequence model)
- Yersinia pseudotuberculosis serotype O:1b (strain IP 31758): trpB (A7FI33; by sequence model); trpA (A7FI34; by sequence model)
- Yersinia pseudotuberculosis serotype O:3 (strain YPIII): trpB (B1JKS2; by sequence model); trpA (B1JKS3; by sequence model)
- Zea mays (Maize): BX1 (P42390); TSB1 (P43283); TSB2 (P43284)
- Zymomonas mobilis subsp. mobilis (strain ATCC 31821 / ZM4 / CP4): trpA (Q5NPZ7; by sequence model)

Literature: PMID:3053720, PMID:16590328, PMID:3535653, PMID:10353823

Enzyme classification: EC 4.2.1.20, tryptophan synthase
Gene Ontology function: GO:0004834 tryptophan synthase activity
Cross-references: EcoCyc TRYPSYN-RXN; MetaCyc TRYPSYN-RXN; KEGG R02722
Comment: Multi-step reaction: RHEA:14081 and RHEA:26434
Rhea entry RHEA:10532. (part 2 of 2)
